Candidate Homo sapiens genes, from OCR of the figure and alias matching: BAX, FAS, TRADD, FADD, BID

Caption: Apoptosis is triggered by the intrinsic and extrinsic pathways. The intrinsic pathway is activated by BAK and BAX. BAK/BAX oligomers form pores, leading to the release of Cytochrome c into the cytosol. Activation of BAK/BAX is promoted by BID or inhibited by BCL‐2/BCL‐XL/BCL‐W. Cytochrome c binds to Apaf‐1, which recruits Pro‐Caspase‐9, forming the apoptosome. In the apoptosome, Pro‐Caspase‐9 is activated by autoproteolytic cleavage, initiating the caspase‐processing cascade. The extrinsic pathway is activated by engagement of membrane receptors. These proteins induce DISC involving TRADD, FADD, Caspase‐8, and Caspase‐10. Initiator Caspase‐8/10 activation is negatively regulated by c‐FLIP. Once active, executioner caspases (Caspase‐3/6/7) bring about apoptosis.
Paper: NcRNAs: A synergistically antiapoptosis therapeutic tool in Alzheimer's disease. Liangxian Li, et al. CNS Neurosci Ther. 2024 Apr;30(4):e14476. PMC11017435, F1
Pathway figure: NcRNAs: A synergistically antiapoptosis therapeutic tool in Alzheimer's disease
